MNXR130028: alcohol dehydrogenase

Reaction: NADH + H(+) + 2-octanone = (2R)-octan-2-ol + NAD(+)
Mass and charge balanced.
Compounds:
- NADH (MNXM10; chebi:57945), C21H27N7O14P2, charge -2, SMILES NC(=O)C1=CN([C@@H]2O[C@H](COP(=O)([O-])OP(=O)([O-])OC[C@H]3O[C@@H](N4C=NC5=C4N=CN=C5N)[C@H](O)[C@@H]3O)[C@@H](O)[C@H]2O)C=CC1
- H(+) (MNXM1; mnx:PROTON), H, charge 1, SMILES [H+]
- 2-octanone (MNXM99911; chebi:87434), C8H16O, charge 0, SMILES CCCCCCC(C)=O
- (2R)-octan-2-ol (MNXM30839; chebi:37871), C8H18O, charge 0, SMILES CCCCCC[C@@H](C)O
- NAD(+) (MNXM8; chebi:57540), C21H26N7O14P2, charge -1, SMILES NC(=O)C1=CC=C[N+]([C@@H]2O[C@H](COP(=O)([O-])OP(=O)([O-])OC[C@H]3O[C@@H](N4C=NC5=C4N=CN=C5N)[C@H](O)[C@@H]3O)[C@@H](O)[C@H]2O)=C1
EC numbers: 1.1.1.1 (alcohol dehydrogenase)

The same reaction in each source database:
- SABIO-RK 10772: NAD+ + R-(-)-Octan-2-ol = NADH + H+ + Octan-2-one
